A pathway in Homo sapiens.

Interactions (the order is not curated; it follows the arrows of the diagram):
1. (EPAS1, HIF1A) leads to Degradation [epithelial cell of proximal renal tubule] (dashed line)
2. (EPAS1, HIF1A) leads to HIF1A:ARNT:CREBBP:EP300 complex (with (CREBBP, EP300), ARNT [nucleus])
3. HIF1A:ARNT:CREBBP:EP300 complex -> SLC2A1 [nucleus] (transcription/translation)
4. HIF1A:ARNT:CREBBP:EP300 complex -> VEGFA [nucleus] (transcription/translation)
5. HIF1A:ARNT:CREBBP:EP300 complex -> (TGFB1, TGFB2, TGFB3) (transcription/translation)
6. HIF1A:ARNT:CREBBP:EP300 complex -> PDGFB [nucleus] (transcription/translation)
7. HIF1A:ARNT:CREBBP:EP300 complex -> TGFA [nucleus] (transcription/translation)
8. SLC2A1 [nucleus] leads to Glucose transport [nucleus] (dashed line)
9. Glucose transport [nucleus] leads to Increased nutrients and oxygen [nucleus] (dashed line)
10. VEGFA [nucleus] leads to Angiogenesis [nucleus] (dashed line)
11. (TGFB1, TGFB2, TGFB3) leads to Angiogenesis [nucleus] (dashed line)
12. PDGFB [nucleus] leads to Autocrine growth stimulation [nucleus] (dashed line)
13. PDGFB [nucleus] leads to Angiogenesis [nucleus] (dashed line)
14. Autocrine growth stimulation [nucleus] leads to Cell proliferation [nucleus] (dashed line)
15. TGFA [nucleus] leads to Autocrine growth stimulation [nucleus] (dashed line)
16. Fumarate [mitochondrion] inhibits (EGLN1, EGLN2, EGLN3)
17. Fumarate [mitochondrion] leads to L-malate [mitochondrion] (catalysed by FH [mitochondrion])
18. (TFE3, PRCC) -> CDKN1A [nucleus] (transcription/translation) (PMID 25048860)
19. (TFEB, COL21A1, CADM2) -> CTSK [nucleus] (transcription/translation) (PMID 26536169)
20. (TFE3, SFPQ, DVL2) -> (CTSK, BIRC7, DIAPH1, HIF1A) (transcription/translation) (PMID 26536169)

Genes and proteins (33): FH, EPAS1, SETD2, TFE3, PRCC, CDKN1A, SFPQ, DVL2, CTSK, BIRC7, DIAPH1, HIF1A, TFEB, COL21A1, CADM2, EGLN1, EGLN2, EGLN3, ELOC, ELOB, VHL, RBX1, CUL2, ARNT, CREBBP, EP300, SLC2A1, VEGFA, TGFB1, TGFB2, TGFB3, PDGFB, TGFA

Metabolites: oxygen (CHEBI:25805), Fumarate (CHEBI:18012), L-malate (CHEBI:15589)

This is the pathway: Fumarate hydratase-deficient papillary renal cell carcinoma
Homo sapiens pathway, WikiPathways WP4241
Classified as: epithelial cell; papillary renal cell carcinoma; disease pathway

Renal cell carcinoma (RCC), the most common form of kidney cancer in adults, is not a single disease but rather a collection of different tumor types driven by distinct genetic changes that arise within the same tissue. Papillary RCC represents 15 to 20 percent of RCC diagnoses and can manifest as an aggressive, solitary tumor or as multiple, slow-growing tumors. Papillary RCC itself has two main subtypes, type 1 and type 2, that are distinguished histologically. Little is currently known about the genetic basis of non-hereditary papillary RCC and patients receive treatment simply based on disease stage. If caught early, the disease can usually be cured surgically. From https://ccr.cancer.gov/news/article/understanding-papillary-renal-cell-carcinoma

Based on KEGG

Linked pathways: Citrate cycle; VEGF signaling; TGFb signaling pathway
Diagram labels: Normoxia; Mitochondrion; Ubiquitination; Epithelial cell of proximal renal tubule; Gene fusions; Nucleus
References:
- Kauffman EC et al. (2014) Molecular genetics and cellular features of TFE3 and TFEB fusion kidney cancers. Nat Rev Urol. PMID 25048860
- Skalsky YM et al. (2001) PRCC, the commonest TFE3 fusion partner in papillary renal carcinoma is associated with pre-mRNA splicing factors. Oncogene. PMID 11313942
- Renal Cell Carcinoma https://www.kegg.jp/pathway/hsa05211.
- Linehan WM et al. (2016) Comprehensive Molecular Characterization of Papillary Renal-Cell Carcinoma. N Engl J Med. PMID 26536169
- Sudarshan S et al. (2007) HIF and fumarate hydratase in renal cancer. Br J Cancer. PMID 17211469
- Medendorp K et al. (2009) The renal cell carcinoma-associated oncogenic fusion protein PRCCTFE3 provokes p21 WAF1/CIP1-mediated cell cycle delay. Exp Cell Res. PMID 19422821